ERI3-IT1 (Homo sapiens): relations recorded in Comparative Toxicogenomics Database

ERI3-IT1 is affected by sodium arsenite [PMID 29301061].